Complex: Ula1p/Uba3p complex
Organism: Saccharomyces cerevisiae S288C
Source: CYC2008 curated catalogue

Subunits:
UBA3
ULA1

Method: Reconstituted Complex
References: PMID 9545234